5-HEPE (Homo sapiens): relations recorded in Recon X
The pairs below are inferred automatically from reactions and complexes. Any citations are for those, not for the pair itself.

5-HEPE is produced from (6E,8Z,11Z,14Z,17Z)-5-oxoicosapentaenoic acid [PMID 8847485].
5-HEPE is used to produce (6E,8Z,11Z,14Z,17Z)-5-oxoicosapentaenoic acid [PMID 8847485, 19164464, 24736647].